transmembrane (part 1 of 2)
Organism: Homo sapiens
Source: OmniPath, locational category of intercellular communication

Members (6628):
1. , 113, A3GALT2, A4GALT, A4GNT, AAAS, AADAC, AADACL2, AADACL3, AADACL4, AASDH, AATK, ABCA1, ABCA10, ABCA12, ABCA13, ABCA2, ABCA3, ABCA4, ABCA5, ABCA6, ABCA7, ABCA8, ABCA9, ABCB1, ABCB10, ABCB11, ABCB4, ABCB5, ABCB6, ABCB7, ABCB8, ABCB9, ABCC1, ABCC10, ABCC11, ABCC12, ABCC2, ABCC3, ABCC4, ABCC5, ABCC6, ABCC8, ABCC9, ABCD1, ABCD2, ABCD3, ABCD4, ABCG1, ABCG2
2. ABCG4, ABCG5, ABCG8, ABHD1, ABHD12, ABHD12B, ABHD13, ABHD14A, ABHD16A, ABHD18, ABHD2, ABHD3, ABHD5, ABHD6, ABO, ABTB3, ACACB, ACBD4, ACBD5, ACE, ACE2, ACER1, ACER2, ACER3, ACKR1, ACKR2, ACKR3, ACKR4, ACMSD, ACOX2, ACOXL, ACP2, ACP3, ACP4, ACSBG1, ACSF2, ACSL1, ACSL3, ACSL4, ACSL5, ACSL6, ACSM1, ACSM6, ACSS1, ACSS2, ACVR1, ACVR1B, ACVR1C, ACVR2A, ACVR2B
3. ACVRL1, ADAM10, ADAM11, ADAM12, ADAM15, ADAM17, ADAM18, ADAM19, ADAM2, ADAM20, ADAM21, ADAM22, ADAM23, ADAM28, ADAM29, ADAM30, ADAM32, ADAM33, ADAM7, ADAM8, ADAM9, ADAMTS13, ADAMTS4, ADAMTS9, ADCK2, ADCK5, ADCY1, ADCY10, ADCY2, ADCY3, ADCY4, ADCY5, ADCY6, ADCY7, ADCY8, ADCY9, ADCYAP1R1, ADGRA1, ADGRA2, ADGRA3, ADGRB1, ADGRB2, ADGRB3, ADGRD1, ADGRD2, ADGRE1, ADGRE2, ADGRE3, ADGRE4P, ADGRE5
4. ADGRF1, ADGRF2P, ADGRF3, ADGRF4, ADGRF5, ADGRG1, ADGRG2, ADGRG3, ADGRG4, ADGRG5, ADGRG6, ADGRG7, ADGRL1, ADGRL2, ADGRL3, ADGRL4, ADGRV1, ADH5, ADIG, ADIPOR1, ADIPOR2, ADORA1, ADORA2A, ADORA2B, ADORA3, ADPGK, ADRA1A, ADRA1B, ADRA1D, ADRA2A, ADRA2B, ADRA2C, ADRB1, ADRB2, ADRB3, ADTRP, AFDN, AFF2, AFF3, AFG3L2, AFMID, AGER, AGL, AGMO, AGPAT1, AGPAT2, AGPAT3, AGPAT4, AGPAT5, AGRN
5. AGT, AGTR1, AGTR2, AGTRAP, AHR, AIFM1, AIFM2, AIG1, AJAP1, AKAP1, ALCAM, ALDH3A2, ALG1, ALG10, ALG10B, ALG11, ALG12, ALG14, ALG2, ALG3, ALG5, ALG6, ALG8, ALG9, ALK, ALKAL1, ALKAL2, ALKBH5, ALOX5AP, ALPG, ALPI, ALPL, ALPP, ALS2, ALS2CL, AMACR, AMD1, AMFR, AMHR2, AMIGO1, AMIGO2, AMIGO3, AMN, AMPD2, ANAPC1, ANGPT4, ANGPTL4, ANKAR, ANKH, ANKLE2
6. ANKRD22, ANKRD27, ANKRD33, ANKRD46, ANO1, ANO10, ANO2, ANO3, ANO4, ANO5, ANO6, ANO7, ANO8, ANO9, ANPEP, ANTKMT, ANTXR1, ANTXR2, ANTXRL, ANXA2R, ANXA9, AOC2, AOC3, AP1G2, AP2A1, AP3D1, AP5S1, APBA1, APBA2, APCDD1, APCDD1L, APEH, APH1A, APH1B, APLNR, APLP1, APLP2, APMAP, APOBEC1, APOBR, APOL1, APOL2, APOL3, APOL4, APOL5, APOL6, APOLD1, APOO, APOOL, APP
7. APRG1, AQP1, AQP10, AQP11, AQP12A, AQP12B, AQP2, AQP3, AQP4, AQP5, AQP6, AQP7, AQP7B, AQP8, AQP9, AR, ARB2A, ARB2BP, AREG, AREL1, ARFGEF3, ARHGAP1, ARHGAP11B, ARHGAP26, ARHGEF10, ARID1B, ARIH2OS, ARL10, ARL6IP1, ARL6IP5, ARL6IP6, ARLN, ARMC10, ARMC12, ARMCX1, ARMCX2, ARMCX3, ARMCX4, ARMCX6, ARMH3, ARMH4, ARSD, ARSF, ARSG, ARSH, ARSJ, ARSL, ART1, ART3, ART4
8. ART5, ARTN, ARV1, ASAH2, ASB11, ASB5, ASCL1, ASGR1, ASGR2, ASIC1, ASIC2, ASIC3, ASIC4, ASIC5, ASPH, ASPHD1, ASPHD2, ASPRV1, ASTN1, ASTN2, ASXL3, ASZ1, ATAD1, ATAD3A, ATAD3B, ATAD3C, ATCAY, ATF6, ATF6B, ATG10, ATG9A, ATG9B, ATL1, ATL2, ATL3, ATOH8, ATOSA, ATP10A, ATP10B, ATP10D, ATP11A, ATP11B, ATP11C, ATP12A, ATP13A1, ATP13A2, ATP13A3, ATP13A4, ATP13A5, ATP1A1
9. ATP1A2, ATP1A3, ATP1A4, ATP1B1, ATP1B2, ATP1B3, ATP1B4, ATP2A1, ATP2A2, ATP2A3, ATP2B1, ATP2B2, ATP2B3, ATP2B4, ATP2C1, ATP2C2, ATP4A, ATP4B, ATP5MC1, ATP5MC2, ATP5MC3, ATP5ME, ATP5MF, ATP5MG, ATP5MJ, ATP5MK, ATP5PB, ATP6AP1, ATP6AP1L, ATP6AP2, ATP6V0A1, ATP6V0A2, ATP6V0A4, ATP6V0B, ATP6V0C, ATP6V0E1, ATP6V0E2, ATP7A, ATP7B, ATP8A1, ATP8A2, ATP8B1, ATP8B2, ATP8B3, ATP8B4, ATP9A, ATP9B, ATPSCKMT, ATR, ATRAID
10. ATRN, ATRNL1, AUP1, AVL9, AVPR1A, AVPR1B, AVPR2, AWAT1, AWAT2, AXL, B2M, B3GALNT1, B3GALNT2, B3GALT1, B3GALT2, B3GALT4, B3GALT5, B3GALT6, B3GALT9, B3GAT1, B3GAT2, B3GAT3, B3GLCT, B3GNT2, B3GNT3, B3GNT4, B3GNT5, B3GNT6, B3GNT7, B3GNT8, B3GNT9, B4GALNT1, B4GALNT2, B4GALNT3, B4GALNT4, B4GALT1, B4GALT2, B4GALT3, B4GALT4, B4GALT5, B4GALT6, B4GALT7, B4GAT1, B9D1, BACE1, BACE2, BAG6, BAK1, BAMBI, BAX
11. BBS10, BBX, BCAM, BCAP29, BCAP31, BCAT2, BCE1, BCHE, BCL2, BCL2A1, BCL2L1, BCL2L10, BCL2L13, BCL2L2, BCR, BCS1L, BDKRB1, BDKRB2, BDNF, BDP1, BEAN1, BEST1, BEST2, BEST3, BEST4, BET1, BET1L, BEX4, BFAR, BHLHE41, BIK, BIRC6, BLCAP, BLTP1, BMI1, BMP2K, BMPR1A, BMPR1B, BMPR2, BNIP1, BNIP2, BNIP3, BNIP3L, BNIPL, BOC, BOK, BPNT2, BPTF, BRCA1, BRD7
12. BRD9, BRI3, BRI3BP, BRICD5, BRINP3, BRPF3, BRS3, BRSK1, BRSK2, BSCL2, BSG, BSND, BST2, BTBD16, BTC, BTD, BTLA, BTN1A1, BTN2A1, BTN2A2, BTN2A3P, BTN3A1, BTN3A2, BTN3A3, BTNL10P, BTNL2, BTNL3, BTNL8, BTNL9, BUB1, C10orf105, C11orf24, C11orf87, C12orf56, C14orf132, C15orf32, C16orf54, C17orf78, C17orf99, C18orf15, C19orf12, C19orf18, C1GALT1, C1GALT1C1, C1GALT1C1L, C1QTNF1, C1QTNF6, C1QTNF8, C1orf115, C1orf159
13. C1orf162, C1orf167, C1orf185, C1orf210, C1orf43, C20orf141, C20orf173, C2CD2, C2CD2L, C2orf15, C2orf74, C2orf92, C3AR1, C3orf18, C3orf20, C3orf33, C3orf80, C5AR1, C5AR2, C6, C6orf120, C6orf136, C6orf47, C6orf50, C6orf89, C8A, C8B, C9, C9orf57, CA12, CA14, CA4, CA9, CABLES2, CABP7, CACFD1, CACHD1, CACNA1A, CACNA1B, CACNA1C, CACNA1D, CACNA1E, CACNA1F, CACNA1G, CACNA1H, CACNA1I, CACNA1S, CACNA2D1, CACNA2D2, CACNA2D3
14. CACNA2D4, CACNG1, CACNG2, CACNG3, CACNG4, CACNG5, CACNG6, CACNG7, CACNG8, CACUL1, CADM1, CADM2, CADM3, CADM4, CALCR, CALCRL, CALHM1, CALHM2, CALHM3, CALHM4, CALHM5, CALHM6, CALN1, CALY, CAMK1, CAMK1D, CAMK2A, CAMK2B, CAMK2D, CAMK2G, CAMLG, CAMP, CAMTA2, CAND1, CANT1, CANX, CAPRIN2, CARD19, CARM1, CARNS1, CASD1, CASK, CASR, CATSPER1, CATSPER2, CATSPER3, CATSPER4, CATSPERB, CATSPERD, CATSPERE
15. CATSPERG, CAV1, CAV2, CAV3, CBARP, CCAR2, CCDC107, CCDC127, CCDC136, CCDC144A, CCDC163, CCDC167, CCDC168, CCDC171, CCDC177, CCDC180, CCDC188, CCDC25, CCDC47, CCDC51, CCDC54, CCDC90B, CCDC9B, CCKAR, CCKBR, CCNC, CCNE1, CCNE2, CCNI2, CCNJL, CCNO, CCNP, CCPG1, CCR1, CCR10, CCR2, CCR3, CCR4, CCR5, CCR6, CCR7, CCR8, CCR9, CCRL2, CD101, CD109, CD14, CD151, CD160, CD163
16. CD163L1, CD164, CD164L2, CD177, CD180, CD19, CD1A, CD1B, CD1C, CD1D, CD1E, CD2, CD200, CD200R1, CD200R1L, CD207, CD209, CD22, CD226, CD24, CD244, CD247, CD248, CD27, CD274, CD276, CD28, CD300A, CD300C, CD300E, CD300H, CD300LB, CD300LD, CD300LD-AS1, CD300LF, CD300LG, CD302, CD320, CD33, CD34, CD36, CD37, CD38, CD3D, CD3E, CD3G, CD4, CD40, CD40LG, CD44
17. CD46, CD47, CD48, CD5, CD52, CD53, CD55, CD58, CD59, CD6, CD63, CD68, CD69, CD7, CD70, CD72, CD74, CD79A, CD79B, CD80, CD81, CD82, CD83, CD84, CD86, CD8A, CD8B, CD8B2, CD9, CD93, CD96, CD99, CD99L2, CDAN1, CDC14B, CDC14C, CDCP1, CDCP2, CDH1, CDH10, CDH11, CDH12, CDH13, CDH15, CDH16, CDH17, CDH18, CDH19, CDH2, CDH20
18. CDH22, CDH23, CDH24, CDH26, CDH3, CDH4, CDH5, CDH6, CDH7, CDH8, CDH9, CDHR1, CDHR2, CDHR3, CDHR4, CDHR5, CDIP1, CDIPT, CDK13, CDK5, CDKAL1, CDKN2A, CDKN3, CDON, CDRT15L2, CDS1, CDS2, CDY1, CDY2A, CDYL, CDYL2, CEACAM1, CEACAM18, CEACAM19, CEACAM20, CEACAM21, CEACAM3, CEACAM4, CEACAM5, CEACAM6, CEACAM7, CEACAM8, CEBPZOS, CEL, CELSR1, CELSR2, CELSR3, CEMIP, CEMIP2, CEND1
19. CENPI, CENPM, CENPW, CEP120, CEPT1, CERKL, CERS1, CERS2, CERS3, CERS4, CERS5, CERS6, CES2, CES5A, CFAP337, CFAP43, CFAP44, CFAP47, CFAP54, CFAP61, CFAP65, CFAP74, CFAP95, CFC1, CFHR5, CFTR, CGRRF1, CH25H, CHD6, CHD9, CHEK2, CHIC1, CHIC2, CHL1, CHMP6, CHODL, CHPF, CHPF2, CHPT1, CHRFAM7A, CHRM1, CHRM2, CHRM3, CHRM4, CHRM5, CHRNA1, CHRNA10, CHRNA2, CHRNA3, CHRNA4
20. CHRNA5, CHRNA6, CHRNA7, CHRNA9, CHRNB1, CHRNB2, CHRNB3, CHRNB4, CHRND, CHRNE, CHRNG, CHST1, CHST10, CHST11, CHST12, CHST13, CHST14, CHST15, CHST2, CHST3, CHST4, CHST5, CHST6, CHST7, CHST8, CHST9, CHSY1, CHSY3, CIITA, CIP2A, CIROP, CISD1, CISD2, CIST1, CKAP4, CKLF, CLCA1, CLCA2, CLCA4, CLCC1, CLCN1, CLCN2, CLCN3, CLCN4, CLCN5, CLCN6, CLCN7, CLCNKA, CLCNKB, CLDN1
21. CLDN10, CLDN11, CLDN12, CLDN14, CLDN15, CLDN16, CLDN17, CLDN18, CLDN19, CLDN2, CLDN20, CLDN22, CLDN23, CLDN24, CLDN25, CLDN3, CLDN34, CLDN4, CLDN5, CLDN6, CLDN7, CLDN8, CLDN9, CLDND1, CLDND2, CLEC10A, CLEC12A, CLEC12B, CLEC14A, CLEC17A, CLEC18C, CLEC1A, CLEC1B, CLEC2A, CLEC2B, CLEC2D, CLEC2L, CLEC4A, CLEC4C, CLEC4D, CLEC4E, CLEC4F, CLEC4G, CLEC4M, CLEC5A, CLEC6A, CLEC7A, CLEC9A, CLECL1P, CLGN
22. CLIC1, CLIC2, CLIC3, CLIC4, CLIC5, CLIC6, CLIP4, CLK2, CLLU1, CLMN, CLMP, CLN3, CLN5, CLN6, CLN8, CLPP, CLPSL1, CLPTM1, CLPTM1L, CLRN1, CLRN2, CLRN3, CLSTN1, CLSTN2, CLSTN3, CLTRN, CLU, CMKLR1, CMKLR2, CMTM1, CMTM2, CMTM3, CMTM4, CMTM5, CMTM6, CMTM7, CMTM8, CMTR2, CNEP1R1, CNGA1, CNGA2, CNGA3, CNGA4, CNGB1, CNGB3, CNIH1, CNIH2, CNIH3, CNIH4, CNMD
23. CNNM1, CNNM2, CNNM3, CNNM4, CNOT1, CNPPD1, CNR1, CNR2, CNRIP1, CNST, CNTD1, CNTFR, CNTN1, CNTN3, CNTNAP1, CNTNAP2, CNTNAP3, CNTNAP3B, CNTNAP4, CNTNAP5, COA1, COA3, COL13A1, COL14A1, COL17A1, COL23A1, COL25A1, COL4A4, COL6A6, COL8A2, COLCA1, COLEC12, COLQ, COMT, COMTD1, COPB1, COPS6, COPZ2, COQ2, COQ7, COQ8A, COQ8B, CORIN, COX10, COX11, COX14, COX15, COX16, COX18, COX20
24. COX4I1, COX4I2, COX6A1, COX6A2, COX6C, COX7A1, COX7A2, COX7A2L, COX7B, COX7B2, COX7C, COX8A, COX8C, CPD, CPED1, CPLANE1, CPM, CPOX, CPQ, CPT1A, CPT1B, CPT1C, CR1, CR2, CRB1, CRB2, CRB3, CRCP, CREB3, CREB3L1, CREB3L2, CREB3L3, CREB3L4, CRELD1, CRH, CRHBP, CRHR1, CRHR2, CRIM1, CRIPTO, CRIPTO3, CRLF1, CRLF2, CRLS1, CRTAM, CSF1, CSF1R, CSF2RA, CSF2RB, CSF3R
25. CSGALNACT1, CSGALNACT2, CSMD1, CSMD2, CSMD3, CSPG4, CSPG5, CST7, CT47B1, CT83, CTAG1B, CTAGE1, CTAGE15, CTAGE4, CTAGE6, CTAGE8, CTAGE9, CTC1, CTDNEP1, CTLA4, CTNNAL1, CTNS, CTSA, CTSH, CTXN1, CTXN2, CTXN3, CTXND1, CTXND2, CUBN, CUL9, CUTA, CUX1, CUZD1, CWH43, CX3CL1, CX3CR1, CXADR, CXCL16, CXCR1, CXCR2, CXCR3, CXCR4, CXCR5, CXCR6, CXorf1, CXorf65, CXorf66, CYB561, CYB561A3
26. CYB561D1, CYB561D2, CYB5A, CYB5B, CYB5R1, CYB5R2, CYB5R3, CYB5R4, CYB5RL, CYBA, CYBB, CYBC1, CYBRD1, CYC1, CYP19A1, CYP1A1, CYP1A2, CYP1B1, CYP20A1, CYP26A1, CYP26B1, CYP26C1, CYP27C1, CYP2A13, CYP2A6, CYP2C8, CYP2C9, CYP2D6, CYP2D7, CYP2E1, CYP2R1, CYP2S1, CYP2U1, CYP39A1, CYP3A4, CYP3A43, CYP3A5, CYP3A7, CYP46A1, CYP4A11, CYP4A22, CYP4B1, CYP4F11, CYP4F12, CYP4F2, CYP4F22, CYP4F3, CYP4F8, CYP4V2, CYP4X1
27. CYP4Z1, CYP4Z2P, CYP51A1, CYP7A1, CYP7B1, CYP8B1, CYSLTR1, CYSLTR2, CYSTM1, CYYR1, DAB2IP, DAD1, DAG1, DAGLA, DAGLB, DAPK1, DAPK2, DBF4B, DBH, DCAF17, DCAF4, DCAKD, DCBLD1, DCBLD2, DCC, DCD, DCHS1, DCHS2, DCLK1, DCLK3, DCST1, DCST2, DCSTAMP, DCT, DDHD1, DDHD2, DDO, DDOST, DDR1, DDR2, DDRGK1, DEGS1, DEGS2, DELEC1, DENND1A, DENND1B, DENND2A, DENND2B, DENND2C, DENND2D
28. DENND3, DENND4A, DENND4B, DENND4C, DENND5A, DENND5B, DERL1, DERL2, DERL3, DEXI, DGAT1, DGAT2, DGAT2L6, DGCR2, DGKE, DGKQ, DGLUCY, DHCR24, DHCR7, DHH, DHODH, DHRS3, DHRS7, DHRS7B, DHRS7C, DHRS9, DHX29, DHX30, DHX34, DHX36, DHX38, DHX9, DIABLO, DIO1, DIO2, DIO3, DIP2A, DIP2C, DIPK1A, DIPK1B, DIPK1C, DISP1, DISP2, DISP3, DKC1, DLK1, DLK2, DLL1, DLL3, DLL4
29. DMAC1, DMPK, DMRT2, DMXL1, DMXL2, DNAAF5, DNAH12, DNAH14, DNAH3, DNAH9, DNAJA2, DNAJB12, DNAJB14, DNAJC1, DNAJC10, DNAJC11, DNAJC13, DNAJC14, DNAJC15, DNAJC16, DNAJC18, DNAJC19, DNAJC22, DNAJC25, DNAJC3, DNAJC30, DNAJC4, DNAJC5, DNAJC5B, DNAJC5G, DNAJC6, DNER, DNHD1, DOCK1, DOCK11, DOCK6, DOCK7, DOCK8, DOLK, DOLPP1, DOP1A, DOP1B, DPAGT1, DPEP1, DPEP2, DPEP3, DPH1, DPM2, DPM3, DPP10
30. DPP4, DPP6, DPP7, DPP8, DPY19L1, DPY19L2, DPY19L2P1, DPY19L2P2, DPY19L3, DPY19L4, DRAM1, DRAM2, DRD1, DRD2, DRD3, DRD4, DRD5, DSC1, DSC2, DSC3, DSCAM, DSCAML1, DSE, DSEL, DSG1, DSG2, DSG3, DSG4, DST, DTX1, DTX4, DUOX1, DUOX2, DUOXA1, DUOXA2, DUSP11, DUSP13B, DUSP16, DUSP26, DUSP9, DYM, DYNAP, DYNC2I1, DYSF, E2F3, EBAG9, EBI3, EBLN1, EBP, EBPL
31. ECE1, ECE2, ECEL1, ECI2, ECM1, ECSCR, EDA, EDA2R, EDAR, EDEM1, EDEM3, EDNRA, EDNRB, EDRF1, EEF1AKMT3, EEF1AKMT4, EEF1AKMT4-ECE2, EEIG1, EFCAB14, EFEMP1, EFNA1, EFNA2, EFNA3, EFNA4, EFNA5, EFNB1, EFNB2, EFNB3, EGF, EGFR, EI24, EID3, EIF2AK3, EIF3L, ELANE, ELAPOR1, ELAPOR2, ELFN1, ELFN2, ELK4, ELMOD1, ELMOD2, ELMOD3, ELN, ELOVL1, ELOVL2, ELOVL3, ELOVL4, ELOVL5, ELOVL6
32. ELOVL7, ELP2, EMB, EMC1, EMC10, EMC3, EMC4, EMC6, EMC7, EMCN, EMD, EML1, EML2, EML4, EMP1, EMP2, EMP3, ENAM, ENDOD1, ENG, ENHO, ENOX2, ENPEP, ENPP1, ENPP2, ENPP3, ENPP4, ENPP5, ENPP6, ENPP7, ENTPD1, ENTPD2, ENTPD3, ENTPD4, ENTPD5, ENTPD6, ENTPD7, ENTPD8, ENTREP1, ENTREP2, ENTREP3, EP400, EPB41L3, EPCAM, EPDR1, EPG5, EPGN, EPHA1, EPHA10, EPHA2
33. EPHA3, EPHA4, EPHA5, EPHA6, EPHA7, EPHA8, EPHB1, EPHB2, EPHB3, EPHB4, EPHB6, EPHX1, EPHX3, EPHX4, EPM2AIP1, EPOR, EQTN, ERAP1, ERAP2, ERBB2, ERBB3, ERBB4, ERCC6, EREG, ERG28, ERGIC1, ERGIC2, ERGIC3, ERLIN1, ERLIN2, ERLN, ERMAP, ERMARD, ERMP1, ERN1, ERN2, ERRFI1, ERVFC1, ERVFC1-1, ERVFRD-1, ERVK-18, ERVK-19, ERVK-21, ERVK-24, ERVK-25, ERVK-6, ERVK-7, ERVK-8, ERVK-9, ERVK13-1
34. ERVMER34-1, ERVPABLB-1, ERVS71-1, ERVV-1, ERVV-2, ERVW-1, ESAM, ESPL1, ESR1, ESYT1, ESYT2, ESYT3, ETNK1, EVA1A, EVA1B, EVA1C, EVC, EVC2, EVI2A, EVI2B, EVI5, EVI5L, EXD2, EXOG, EXOSC6, EXT1, EXT2, EXTL1, EXTL2, EXTL3, F10, F11R, F2R, F2RL1, F2RL2, F2RL3, F3, FA2H, FAAH, FAAH2, FADS1, FADS2, FADS2B, FADS3, FADS6, FAF2, FAIM2, FAM118A, FAM120A, FAM120B
35. FAM135A, FAM135B, FAM151A, FAM156A, FAM162A, FAM162B, FAM163A, FAM163B, FAM168B, FAM171A1, FAM171A2, FAM171B, FAM174A, FAM174B, FAM174C, FAM180B, FAM187A, FAM187B, FAM200A, FAM200B, FAM200C, FAM209A, FAM209B, FAM20B, FAM20C, FAM210A, FAM210B, FAM234A, FAM234B, FAM241A, FAM241B, FAM24A, FAM24B, FAM3A, FAM3B, FAM3D, FAM83H, FAM87A, FAM8A1, FAM98B, FANCA, FANCD2, FANCM, FAP, FAR1, FAR2, FAS, FASLG, FASTK, FASTKD1
36. FAT1, FAT2, FAT3, FAT4, FATE1, FAXC, FAXDC2, FBH1, FBP1, FBXL18, FBXO31, FBXO7, FBXO8, FBXW12, FBXW2, FBXW5, FBXW7, FBXW7-AS1, FCAMR, FCAR, FCER1A, FCER1G, FCER2, FCGR1A, FCGR1BP, FCGR2A, FCGR2B, FCGR2C, FCGR3A, FCGR3B, FCGRT, FCMR, FCRL1, FCRL2, FCRL3, FCRL4, FCRL5, FCRL6, FCRLA, FCRLB, FDFT1, FDPS, FDXACB1, FER1L5, FER1L6, FERRY3, FFAR1, FFAR2, FFAR3, FFAR4
37. FGF20, FGF22, FGF3, FGF6, FGF7, FGFR1, FGFR2, FGFR3, FGFR4, FGFRL1, FGL2, FHIP1B, FHOD1, FIBCD1, FICD, FIG4, FIMP, FIP1L1, FIS1, FITM1, FITM2, FKBP11, FKBP7, FKBP8, FKRP, FKTN, FLNA, FLNC, FLRT1, FLRT2, FLRT3, FLT1, FLT3, FLT3LG, FLT4, FLVCR1, FLVCR2, FMO1, FMO2, FMO3, FMO4, FMO5, FMO6P, FMR1NB, FNDC10, FNDC3A, FNDC3B, FNDC4, FNDC5, FNDC9
38. FOCAD, FOLH1, FOLR1, FOLR2, FOXB2, FOXE1, FOXE3, FOXH1, FOXM1, FOXO1, FOXRED1, FPGS, FPR1, FPR2, FPR3, FRAS1, FREM2, FREY1, FRMD3, FRMD5, FRMPD3, FRRS1, FRRS1L, FRY, FRYL, FSCN2, FSHR, FTCD, FTH1P19, FTSJ3, FUNDC1, FUNDC2, FURIN, FUT1, FUT10, FUT11, FUT2, FUT3, FUT4, FUT5, FUT6, FUT7, FUT8, FUT9, FXYD1, FXYD2, FXYD3, FXYD4, FXYD5, FXYD6
39. FXYD6P3, FXYD7, FZD1, FZD10, FZD2, FZD3, FZD4, FZD5, FZD6, FZD7, FZD8, FZD9, FZR1, G0S2, G6PC1, G6PC2, G6PC3, GAA, GABBR1, GABBR2, GABRA1, GABRA2, GABRA3, GABRA4, GABRA5, GABRA6, GABRB1, GABRB2, GABRB3, GABRD, GABRE, GABRG1, GABRG2, GABRG3, GABRP, GABRQ, GABRR1, GABRR2, GABRR3, GAD2, GAFA1, GAGE1, GAGE4, GAK, GAL, GAL3ST1, GAL3ST2, GAL3ST3, GAL3ST4, GALC
40. GALNT1, GALNT10, GALNT11, GALNT12, GALNT13, GALNT14, GALNT15, GALNT16, GALNT17, GALNT18, GALNT2, GALNT3, GALNT4, GALNT5, GALNT6, GALNT7, GALNT8, GALNT9, GALNTL5, GALNTL6, GALR1, GALR2, GALR3, GAPT, GAS1, GASK1B, GBA1, GBA2, GBF1, GBGT1, GBP1, GBP2, GBP3, GBP4, GBP5, GBP6, GBP7, GCGR, GCKR, GCLC, GCN1, GCNT1, GCNT2, GCNT3, GCNT4, GCNT7, GDAP1, GDAP1L1, GDE1, GDF5
41. GDPD1, GDPD2, GDPD3, GDPD4, GDPD5, GET1, GET4, GFRA1, GFRA2, GFRA3, GFRA4, GFRAL, GFY, GGCX, GGT1, GGT2P, GGT3P, GGT5, GGT6, GGT7, GGTA1, GGTLC2, GHITM, GHR, GHRHR, GHSR, GIMAP1, GIMAP2, GIMAP4, GIMAP5, GINM1, GIPR, GJA1, GJA10, GJA3, GJA4, GJA5, GJA8, GJA9, GJB1, GJB2, GJB3, GJB4, GJB5, GJB6, GJB7, GJC1, GJC2, GJC3, GJD2
42. GJD3, GJD4, GJE1, GK, GK2, GKN1, GLCE, GLDN, GLG1, GLIPR1, GLIPR1L2, GLMP, GLP1R, GLP2R, GLRA1, GLRA2, GLRA3, GLRB, GLT6D1, GLT8D1, GLT8D2, GLTPD2, GNAS, GNAT2, GNL3, GNPAT, GNPTAB, GNRHR, GNRHR2, GNS, GOLGA5, GOLGA7, GOLGA7B, GOLGB1, GOLIM4, GOLM1, GOLM2, GOLT1A, GOLT1B, GOSR1, GOSR2, GP1BA, GP1BB, GP2, GP5, GP6, GP9, GPA33, GPAA1, GPAM
43. GPAT2, GPAT3, GPAT4, GPATCH2L, GPBAR1, GPC1, GPC2, GPC3, GPC4, GPC5, GPC6, GPD2, GPER1, GPHN, GPIHBP1, GPM6A, GPM6B, GPN3, GPNMB, GPR101, GPR107, GPR108, GPR119, GPR12, GPR132, GPR135, GPR137, GPR137B, GPR137C, GPR139, GPR141, GPR142, GPR143, GPR146, GPR148, GPR149, GPR15, GPR150, GPR151, GPR152, GPR153, GPR155, GPR156, GPR157, GPR158, GPR160, GPR161, GPR162, GPR17, GPR171
44. GPR173, GPR174, GPR176, GPR179, GPR18, GPR180, GPR182, GPR183, GPR19, GPR20, GPR21, GPR22, GPR25, GPR26, GPR27, GPR3, GPR31, GPR32, GPR32P1, GPR33, GPR34, GPR35, GPR37, GPR37L1, GPR39, GPR4, GPR42, GPR45, GPR50, GPR52, GPR55, GPR6, GPR61, GPR62, GPR63, GPR65, GPR68, GPR75, GPR78, GPR82, GPR83, GPR84, GPR85, GPR87, GPR88, GPR89A, GPR89B, GPRC5A, GPRC5B, GPRC5C
45. GPRC5D, GPRC6A, GPX1, GPX7, GPX8, GRAMD1A, GRAMD1B, GRAMD1C, GRAMD2A, GRAMD2B, GRAMD4, GREB1, GREB1L, GREM1, GRHL1, GRIA1, GRIA2, GRIA3, GRIA4, GRID1, GRID2, GRIK1, GRIK2, GRIK3, GRIK4, GRIK5, GRIN1, GRIN2A, GRIN2B, GRIN2C, GRIN2D, GRIN3A, GRIN3B, GRINA, GRK1, GRM1, GRM2, GRM3, GRM4, GRM5, GRM6, GRM7, GRM8, GRPR, GSDMA, GSDMB, GSDMC, GSDMD, GSDME, GSG1
46. GSG1L, GSG1L2, GTF3C1, GTF3C3, GTPBP1, GTSCR1, GUCY2C, GUCY2D, GUCY2F, GULP1, GXYLT1, GXYLT2, GYPA, GYPB, GYPC, GYPE, GZMA, HACD1, HACD2, HACD3, HACD4, HACL1, HAS1, HAS2, HAS3, HAVCR1, HAVCR2, HBEGF, HCAR1, HCAR2, HCAR3, HCN1, HCN2, HCN3, HCN4, HCRTR1, HCRTR2, HCST, HDAC10, HEATR1, HEATR3, HEATR5A, HEATR5B, HEBP1, HECTD4, HEG1, HELQ, HELT, HEPACAM, HEPACAM2
47. HEPH, HEPHL1, HERC1, HERC3, HERC4, HERC5, HERC6, HERPUD1, HERPUD2, HERVK, HEXB, HFE, HGSNAT, HHAT, HHATL, HHLA2, HID1, HIDE1, HIF3A, HIGD1A, HIGD1B, HIGD1C, HIGD2A, HIGD2B, HILPDA, HJV, HKDC1, HLA-A, HLA-B, HLA-C, HLA-DMA, HLA-DMB, HLA-DOA, HLA-DOB, HLA-DPA1, HLA-DPB1, HLA-DQA1, HLA-DQA2, HLA-DQB1, HLA-DQB2, HLA-DRA, HLA-DRB1, HLA-DRB3, HLA-DRB4, HLA-DRB5, HLA-E, HLA-F, HLA-G, HLA-H, HLCS
48. HM13, HMCN2, HMGCR, HMOX1, HMOX2, HMX1, HNRNPL, HOXD11, HPGD, HPN, HPR, HRAS, HRCT1, HRH1, HRH2, HRH3, HRH4, HRK, HS2ST1, HS3ST2, HS3ST3A1, HS3ST3B1, HS3ST4, HS3ST5, HS3ST6, HS6ST1, HS6ST2, HS6ST3, HSD11B1, HSD11B2, HSD17B11, HSD17B12, HSD17B13, HSD17B2, HSD17B3, HSD17B6, HSD17B7, HSD3B1, HSD3B2, HSD3B7, HSDL1, HSP90AA2P, HSPA1A, HTATIP2, HTR1A, HTR1B, HTR1D, HTR1E, HTR1F, HTR2A
49. HTR2B, HTR2C, HTR3A, HTR3B, HTR3C, HTR3D, HTR3E, HTR4, HTR5A, HTR6, HTR7, HTRA2, HTT, HUWE1, HVCN1, HYAL4, HYCC1, HYCC2, HYKK, ICAM1, ICAM2, ICAM3, ICAM4, ICAM5, ICMT, ICOS, ICOSLG, IDO1, IER3, IER3IP1, IFI27, IFI27L1, IFI27L2, IFI6, IFITM1, IFITM10, IFITM2, IFITM3, IFITM5, IFNAR1, IFNAR2, IFNGR1, IFNGR2, IFNK, IFNLR1, IFRD1, IFRD2, IFT70A, IFT70B, IGDCC3
50. IGDCC4, IGF1, IGF1R, IGF2, IGF2R, IGFLR1, IGHA1, IGHA2, IGHD, IGHE, IGHG1, IGHG2, IGHG3, IGHG4, IGHM, IGHV3-11, IGLL1, IGLL5, IGLON5, IGSF1, IGSF11, IGSF23, IGSF3, IGSF5, IGSF6, IGSF8, IGSF9, IGSF9B, IHH, IKBIP, IL10RA, IL10RB, IL11RA, IL12A, IL12B, IL12RB1, IL12RB2, IL13, IL13RA1, IL13RA2, IL15RA, IL17RA, IL17RB, IL17RC, IL17RD, IL17RE, IL17REL, IL18R1, IL18RAP, IL1R1
51. IL1R2, IL1RAP, IL1RAPL1, IL1RAPL2, IL1RL1, IL1RL2, IL20RA, IL20RB, IL21R, IL22RA1, IL22RA2, IL23R, IL24, IL25, IL27RA, IL2RA, IL2RB, IL2RG, IL31RA, IL3RA, IL4I1, IL4R, IL5RA, IL6R, IL6ST, IL7R, IL9R, ILDR1, ILDR2, ILF2, ILF3, ILVBL, IMMP1L, IMMP2L, IMMT, IMPG2, INAFM1, INAFM2, INO80, INO80C, INPP4A, INPP5E, INPP5J, INPP5K, INSIG1, INSIG2, INSR, INSRR, INTS1, INTS15
52. INTS2, INTS5, INTS6, INTS7, IPO4, IPP, IQCD, IQCF1, IQCF2, IQCF3, IQCF5, IQCF6, IQCK, IQCN, IQSEC1, IQSEC2, IQSEC3, IRAG1, IRAG2, IRX1, IRX6, ISLR, ISLR2, ITCH, ITFG1, ITGA1, ITGA10, ITGA11, ITGA2, ITGA2B, ITGA3, ITGA4, ITGA5, ITGA6, ITGA7, ITGA8, ITGA9, ITGAD, ITGAE, ITGAL, ITGAM, ITGAV, ITGAX, ITGB1, ITGB2, ITGB3, ITGB4, ITGB5, ITGB6, ITGB7
53. ITGB8, ITM2A, ITM2B, ITM2C, ITPR1, ITPR2, ITPR3, ITPRIP, ITPRIPL1, ITPRIPL2, IYD, IZUMO1, IZUMO1R, IZUMO2, IZUMO3, JAG1, JAG2, JAGN1, JAKMIP1, JAKMIP2, JAKMIP3, JAM2, JAM3, JAML, JKAMP, JOSD1, JOSD2, JPH1, JPH2, JPH3, JPH4, JRK, JTB, KANTR, KASH5, KCNA1, KCNA10, KCNA2, KCNA3, KCNA4, KCNA5, KCNA6, KCNA7, KCNB1, KCNB2, KCNC1, KCNC2, KCNC3, KCNC4, KCND1
54. KCND2, KCND3, KCNE1, KCNE2, KCNE3, KCNE4, KCNE5, KCNF1, KCNG1, KCNG2, KCNG3, KCNG4, KCNH1, KCNH2, KCNH3, KCNH4, KCNH5, KCNH6, KCNH7, KCNH8, KCNIP3, KCNIP4, KCNJ1, KCNJ10, KCNJ11, KCNJ12, KCNJ13, KCNJ14, KCNJ15, KCNJ16, KCNJ18, KCNJ2, KCNJ3, KCNJ4, KCNJ5, KCNJ6, KCNJ8, KCNJ9, KCNK1, KCNK10, KCNK12, KCNK13, KCNK15, KCNK16, KCNK17, KCNK18, KCNK2, KCNK3, KCNK4, KCNK5
55. KCNK6, KCNK7, KCNK9, KCNMA1, KCNMB1, KCNMB2, KCNMB3, KCNMB4, KCNN1, KCNN2, KCNN3, KCNN4, KCNQ1, KCNQ2, KCNQ3, KCNQ4, KCNQ5, KCNRG, KCNS1, KCNS2, KCNS3, KCNT1, KCNT2, KCNU1, KCNV1, KCNV2, KCT2, KCTD16, KDELR1, KDELR2, KDELR3, KDR, KDSR, KEL, KHDC1, KIAA0040, KIAA0319, KIAA0319L, KIAA0825, KIAA1549, KIAA1549L, KIAA2013, KIDINS220, KIF26B, KIR2DL1, KIR2DL2, KIR2DL3, KIR2DL4, KIR2DL5A, KIR2DL5B
56. KIR2DS1, KIR2DS2, KIR2DS3, KIR2DS4, KIR2DS5, KIR3DL1, KIR3DL2, KIR3DL3, KIR3DS1, KIRREL1, KIRREL2, KIRREL3, KISS1R, KIT, KITLG, KL, KLB, KLHDC10, KLHDC7A, KLHL20, KLHL31, KLHL5, KLRB1, KLRC1, KLRC2, KLRC3, KLRC4, KLRD1, KLRF1, KLRF2, KLRG1, KLRG2, KLRK1, KMO, KNCN, KNL1, KPNA3, KREMEN1, KREMEN2, KRT10-AS1, KRT4, KRTCAP2, KRTCAP3, KTN1, L1CAM, L2HGDH, LACTB, LACTBL1, LAG3, LAIR1
57. LAMP1, LAMP2, LAMP3, LAMP5, LANCL1, LANCL2, LANCL3, LAPTM4A, LAPTM4B, LAPTM5, LARGE1, LARGE2, LASP1NB, LAT, LAT2, LAX1, LAYN, LBR, LCAT, LCK, LCLAT1, LCT, LCTL, LDAF1, LDHA, LDLR, LDLRAD1, LDLRAD2, LDLRAD3, LDLRAD4, LEMD1, LEMD2, LEMD3, LENG8, LEPR, LEPROT, LEPROTL1, LETM1, LETM2, LETMD1, LFNG, LGALS14, LGR4, LGR5, LGR6, LHCGR, LHFPL1, LHFPL2, LHFPL3, LHFPL4
58. LHFPL5, LHFPL6, LHFPL7, LIFR, LILRA1, LILRA2, LILRA3, LILRA4, LILRA5, LILRA6, LILRB1, LILRB2, LILRB3, LILRB4, LILRB5, LIM2, LIME1, LINC00052, LINC00301, LINC00312, LINC00477, LINC00596, LINC00862, LINC01619, LINC02912, LINC02915, LINGO1, LINGO2, LINGO3, LINGO4, LINS1, LITAF, LLCFC1, LMAN1, LMAN1L, LMAN2, LMAN2L, LMBR1, LMBR1L, LMBRD1, LMBRD2, LMF1, LMF2, LMLN, LMO7, LMO7DN, LMTK2, LMTK3, LNPEP, LNPK
59. LPAR1, LPAR2, LPAR3, LPAR4, LPAR5, LPAR6, LPCAT1, LPCAT2, LPCAT3, LPCAT4, LPGAT1, LRAT, LRBA, LRCH1, LRCH3, LRCH4, LRFN1, LRFN2, LRFN3, LRFN4, LRFN5, LRIG1, LRIG2, LRIG3, LRIT1, LRIT2, LRIT3, LRP1, LRP10, LRP11, LRP12, LRP1B, LRP2, LRP3, LRP4, LRP5, LRP6, LRP8, LRRC15, LRRC19, LRRC24, LRRC25, LRRC26, LRRC3, LRRC32, LRRC37A, LRRC37A2, LRRC37A3, LRRC37B, LRRC38
60. LRRC3B, LRRC3C, LRRC4, LRRC41, LRRC4B, LRRC4C, LRRC52, LRRC53, LRRC55, LRRC59, LRRC63, LRRC66, LRRC70, LRRC74A, LRRC8A, LRRC8B, LRRC8C, LRRC8D, LRRC8E, LRRN1, LRRN2, LRRN3, LRRN4, LRRN4CL, LRRTM1, LRRTM2, LRRTM3, LRRTM4, LRTM1, LRTM2, LSAMP, LSMEM1, LSMEM2, LSR, LSS, LST1, LTA, LTB, LTB4R, LTB4R2, LTBP1, LTBP3, LTBP4, LTBR, LTC4S, LTK, LTN1, LVRN, LY6D, LY6E
61. LY6G5C, LY6G6C, LY6G6D, LY6G6F, LY6H, LY6K, LY6S, LY75, LY9, LYNX1, LYPD1, LYPD3, LYPD5, LYPD6, LYPD6B, LYPD8, LYSET, LYSMD3, LYSMD4, LYVE1, LYZL2, M6PR, MAB21L4, MACO1, MACROH2A1, MACROH2A2, MADCAM1, MADD, MAG, MAGEA10, MAGEA11, MAGEB17, MAGEC1, MAGED1, MAGED4, MAGEH1, MAGEL2, MAGOH, MAGOHB, MAGT1, MAJIN, MAL, MAL2, MALL, MALRD1, MAMDC4, MAN1A1, MAN1A2, MAN1B1, MAN1C1
62. MAN2A1, MAN2A2, MAN2B1, MANBAL, MANEA, MANEAL, MANSC1, MANSC4, MAOA, MAOB, MAP1A, MAP4K4, MAPKAPK2, MAPKAPK5, MARCHF1, MARCHF11, MARCHF2, MARCHF3, MARCHF4, MARCHF5, MARCHF6, MARCHF8, MARCHF9, MARCO, MARK1, MARK2, MARK3, MARK4, MARVELD1, MARVELD2, MARVELD3, MAS1, MAS1L, MAST2, MAST3, MAST4, MAVS, MBOAT1, MBOAT2, MBOAT4, MBOAT7, MBTPS1, MBTPS2, MC1R, MC2R, MC3R, MC4R, MC5R, MCAM, MCEMP1
63. MCF2L2, MCHR1, MCHR2, MCL1, MCOLN1, MCOLN2, MCOLN3, MCTP1, MCTP2, MCU, MCUB, MCUR1, MDGA1, MDGA2, MDM1, MDN1, MDS2, MED12, MED12L, MED24, MEF2A, MEF2B, MEF2C, MEF2D, MEGF10, MEGF11, MEGF8, MEGF9, MEI1, MEN1, MEP1A, MEP1B, MERTK, MEST, MET, METTL23, METTL25B, METTL9, MFAP3, MFAP3L, MFF, MFN1, MFN2, MFNG, MFRP, MFSD1, MFSD10, MFSD11, MFSD12, MFSD13A
64. MFSD14A, MFSD14B, MFSD14CP, MFSD2A, MFSD2B, MFSD3, MFSD4A, MFSD4B, MFSD5, MFSD6, MFSD6L, MFSD8, MFSD9, MGAM, MGAM2, MGARP, MGAT1, MGAT2, MGAT3, MGAT4A, MGAT4B, MGAT4C, MGAT4D, MGAT5, MGAT5B, MGST1, MGST2, MGST3, MIA2, MIA3, MICA, MICAL1, MICB, MICOS10, MICOS13, MICU1, MICU2, MICU3, MIEF1, MIEF2, MIGA1, MIGA2, MILR1, MINAR1, MINAR2, MINK1, MIP, MIR17HG, MIR9-1HG, MISFA
65. MKNK1, MKNK2, MLANA, MLC1, MLEC, MLLT10, MLNR, MMD, MMD2, MME, MMEL1, MMGT1, MMP14, MMP15, MMP16, MMP17, MMP23B, MMP24, MMP25, MMP3, MMP7, MMS22L, MOG, MOGAT1, MOGAT2, MOGAT3, MOGS, MON1A, MOSMO, MOSPD1, MOSPD2, MOSPD3, MOXD1, MPC1, MPC1L, MPC2, MPDU1, MPEG1, MPG, MPIG6B, MPL, MPO, MPPE1, MPV17, MPV17L, MPV17L2, MPZ, MPZL1, MPZL2, MPZL3
66. MR1, MRAP, MRAP2, MRC1, MRC2, MRGPRD, MRGPRE, MRGPRF, MRGPRG, MRGPRX1, MRGPRX2, MRGPRX3, MRGPRX4, MRI1, MRLN, MRM3, MRO, MROH7, MROH9, MRS2, MS4A1, MS4A10, MS4A12, MS4A13, MS4A14, MS4A15, MS4A18, MS4A2, MS4A3, MS4A4A, MS4A4E, MS4A5, MS4A6A, MS4A6E, MS4A7, MS4A8, MSH5, MSLN, MSLNL, MSMO1, MSR1, MSS51, MST1R, MT-ATP6, MT-ATP8, MT-CO1, MT-CO2, MT-CO3, MT-CYB, MT-ND1
67. MT-ND2, MT-ND3, MT-ND4, MT-ND4L, MT-ND5, MT-ND6, MTARC1, MTARC2, MTCH1, MTCH2, MTCL3, MTDH, MTFP1, MTHFD2L, MTLN, MTNAP1, MTNR1A, MTNR1B, MTPAP, MTUS1, MTX1, MUC1, MUC12, MUC13, MUC15, MUC16, MUC17, MUC21, MUC22, MUC3A, MUC3B, MUC4, MUC6, MUCL3, MUL1, MUSK, MUSTN1, MXRA7, MXRA8, MYADM, MYADML2, MYBBP1A, MYBL1, MYCBP2, MYCT1, MYEOV, MYL10, MYMK, MYMX, MYO10
68. MYO15A, MYO3B, MYO5C, MYO9A, MYO9B, MYOF, MYORG, MYOT, MYRF, MYRFL, MYRIP, N4BP2L2, NAA25, NAA35, NAA60, NAALAD2, NAALADL1, NAALADL2, NAGPA, NAIP, NALCN, NALF1, NALF2, NAT10, NAT14, NAT2, NAT8, NAT8B, NAT8L, NAXD, NBEA, NBPF12, NCAM1, NCAM2, NCAPG2, NCDN, NCEH1, NCKAP1, NCKAP1L, NCKIPSD, NCLN, NCMAP, NCR1, NCR2, NCR3, NCR3LG1, NCSTN, NDC1, NDFIP1, NDFIP2
69. NDN, NDRG2, NDRG4, NDST1, NDST2, NDST3, NDST4, NDUFA1, NDUFA11, NDUFA13, NDUFA3, NDUFA4, NDUFA4L2, NDUFA9, NDUFB1, NDUFB11, NDUFB2, NDUFB3, NDUFB4, NDUFB5, NDUFB6, NDUFB8, NDUFC1, NDUFC2, NDUFC2-KCTD14, NECTIN1, NECTIN2, NECTIN3, NECTIN4, NEGR1, NELFB, NEMP1, NEMP2, NEO1, NEPRO, NETO1, NETO2, NEU1, NEU3, NEU4, NF1, NF2, NFAM1, NFASC, NFE2L1, NFXL1, NGF, NGFR, NGLY1, NID2